MNXR109643: 6-aminohexanoate:2-oxogutarate aminotransferase

Reaction: 2-oxoglutarate (MNXM1368744) + 6-aminohexanoate (MNXM2339) = L-glutamate (MNXM741173) + 6-oxohexanoate (MNXM831)
Mass and charge balanced.
Compounds:
- 2-oxoglutarate (MNXM1368744; chebi:16810), C5H4O5, charge -2, SMILES O=C([O-])CCC(=O)C(=O)[O-]
- 6-aminohexanoate (MNXM2339; chebi:57826), C6H13NO2, charge 0, SMILES [NH3+]CCCCCC(=O)[O-]
- L-glutamate (MNXM741173; chebi:29985), C5H8NO4, charge -1, SMILES [NH3+][C@@H](CCC(=O)[O-])C(=O)[O-]
- 6-oxohexanoate (MNXM831; chebi:18322), C6H9O3, charge -1, SMILES O=CCCCCC(=O)[O-]
EC numbers: 2.6.1.-; 2.6.1.116 (6-aminohexanoate aminotransferase); 2.6.1.af

The same reaction in each source database:
- KEGG R05507 (6-aminohexanoate:2-oxogutarate aminotransferase): 6-Aminohexanoate + 2-Oxoglutarate <=> Adipate semialdehyde + L-Glutamate
- MetaCyc R562-RXN (6-aminohexanoate transaminase): 6-aminohexanoate + 2-oxoglutarate <=> 6-oxohexanoate + L-glutamate
- Rhea 58200: 6-aminohexanoate + 2-oxoglutarate = 6-oxohexanoate + L-glutamate
- ModelSEED rxn03797 (R05507; 6-aminohexanoate transaminase): 2-Oxoglutarate + Epsilcapramine = L-Glutamate + 6-Oxohexanoate
